Type: chemical
Organism: Homo sapiens

Targets:
- [this chemical] down-regulates the activity of SLC6A2 by chemical inhibition. PMID 18387300
- [this chemical] down-regulates the activity of SLC6A4 by chemical inhibition. PMID 18387300

Regulator: (S)-duloxetine
Identifier: CHEBI:36795